GMP biosynthesis in Salmonella arizonae (strain ATCC BAA-731 / CDC346-86 / RSK2980)

Class: Purine metabolism

Sub-pathway: GMP from XMP (L-Gln route)
Step 1 of 1: GMP synthase [glutamine-hydrolyzing], gene guaA (SARI_00366), UniProt A9MHM5, EC 6.3.5.2
  XMP + L-glutamine + ATP + H2O = GMP + L-glutamate + AMP + diphosphate + 2 H(+) [RHEA:11680]
  Evidence for the pathway: by sequence model
